MNXR197833: S-adenosyl-L-methionine:carnosine N-methyltransferase

Reaction: S-adenosyl-L-homocysteine + H(+) + anserine = S-adenosyl-L-methionine + carnosine
Mass and charge balanced.
Compounds:
- S-adenosyl-L-homocysteine (MNXM1102167; chebi:57856), C14H20N6O5S, charge 0, SMILES NC1=NC=NC2=C1N=CN2[C@@H]1O[C@H](CSCC[C@H]([NH3+])C(=O)[O-])[C@@H](O)[C@H]1O
- H(+) (MNXM1; mnx:PROTON), H, charge 1, SMILES [H+]
- anserine (MNXM2639; chebi:58445), C10H16N4O3, charge 0, SMILES CN1C=NC=C1C[C@H](NC(=O)CC[NH3+])C(=O)[O-]
- S-adenosyl-L-methionine (MNXM1363767; chebi:59789), C15H23N6O5S, charge 1, SMILES C[S+](CC[C@H]([NH3+])C(=O)[O-])C[C@H]1O[C@@H](N2C=NC3=C2N=CN=C3N)[C@H](O)[C@@H]1O
- carnosine (MNXM726951; chebi:57485), C9H14N4O3, charge 0, SMILES [NH3+]CCC(=O)N[C@@H](CC1=CNC=N1)C(=O)[O-]
EC numbers: 2.1.1.22 (carnosine N-methyltransferase)

The same reaction in each source database:
- KEGG R02144 (S-adenosyl-L-methionine:carnosine N-methyltransferase): S-Adenosyl-L-methionine + Carnosine <=> S-Adenosyl-L-homocysteine + beta-Alanyl-N(pi)-methyl-L-histidine
- MetaCyc CARNOSINE-N-METHYLTRANSFERASE-RXN: S-adenosyl-L-methionine + carnosine => H+ + S-adenosyl-L-homocysteine + anserine
- Rhea 14205: carnosine + S-adenosyl-L-methionine = anserine + S-adenosyl-L-homocysteine + H(+)
- ModelSEED rxn01546 (S-Adenosyl-L-methionine:carnosine N-methyltransferase; R02144; S-adenosyl-L-methionine:carnosine N-methyltransferase; carnosine N-methyltransferase): S-Adenosyl-L-methionine + Carnosine = S-Adenosyl-homocysteine + H+ + Anserine
